hsa-miR-6499-3p
Homo sapiens, miRTarBase

Content: experimentally tested microRNA to target interactions; genes are those of the organism named

Repressed targets with strong evidence (1):
- CCL5 (C-C motif chemokine ligand 5): Luciferase reporter assay, Western blotting, qRT-PCR (site GAGCCGAGAUCGCGCCACUGCAC); PMID 34697152

Weak evidence from HITS-CLIP, PMID 19536157 (7):
- ATXN3 (ataxin 3)
- ESCO1 (establishment of sister chromatid cohesion N-acetyltransferase 1)
- MED7 (mediator complex subunit 7)
- RARS2 (arginyl-tRNA synthetase 2, mitochondrial)
- RILPL1 (Rab interacting lysosomal protein like 1)
- SPECC1 (sperm antigen with calponin homology and coiled-coil domains 1)
- ZNF549 (zinc finger protein 549)

Weak evidence from HITS-CLIP, PMID 21572407 (10):
- ACTR5 (actin related protein 5)
- ANKRD36 (ankyrin repeat domain 36)
- DNAJB13 (DnaJ heat shock protein family (Hsp40) member B13)
- FANCC (FA complementation group C)
- GPR155 (G protein-coupled receptor 155)
- MAFF (MAF bZIP transcription factor F)
- RNF216 (ring finger protein 216)
- RRP36 (ribosomal RNA processing 36)
- ST3GAL1 (ST3 beta-galactoside alpha-2,3-sialyltransferase 1)
- XPO5 (exportin 5)

Weak evidence from HITS-CLIP, PMID 22927820 (3):
ZNF716, SPRED1, SYT15

Weak evidence from HITS-CLIP, PMID 23313552 (44):
B3GALNT2, SLC25A32, SLC27A1, ZNF548, PDK3, CNNM3, CCDC38, C3orf62, POTED, CNBP, TAPBP, SCARF1, ZNF749, GNG4, CCNB1, SUMO2, ZNF850, HASPIN, MYLK3, ZNF117, BRMS1L, FNIP1, DOCK7, SCAMP3, KLF10,
PPIL4, ACOX1, KCNA7, PNO1, GLG1, GAPVD1, CCDC80, TXNDC16, KIAA1143, OSMR, ADH5, PSD4, KLHL30, IRAK1BP1, MOCS3, PRR13, RAB19, ZNF33A, HOOK3

Weak evidence from HITS-CLIP, PMID 23706177 (40):
- NCKIPSD (NCK interacting protein with SH3 domain)
- PLCXD1 (phosphatidylinositol specific phospholipase C X domain containing 1)
- TMEM154 (transmembrane protein 154)
- MRO (maestro)
- TVP23C (trans-golgi network vesicle protein 23 homolog C)
- RPL27A (ribosomal protein L27a)
- CIITA (class II major histocompatibility complex transactivator)
- DMAC2L (distal membrane arm assembly component 2 like)
- ZNF383 (zinc finger protein 383)
- MTX3 (metaxin 3)
- SAR1A (secretion associated Ras related GTPase 1A)
- PABPC1 (poly(A) binding protein cytoplasmic 1)
- TRIM68 (tripartite motif containing 68)
- MYPN (myopalladin)
- CEP57L1 (centrosomal protein 57 like 1)
- ZNF578 (zinc finger protein 578)
- THBS1 (thrombospondin 1)
- SCRG1 (stimulator of chondrogenesis 1)
- JAM2 (junctional adhesion molecule 2)
- SCN3B (sodium voltage-gated channel beta subunit 3)
- CEP20 (centrosomal protein 20)
- NRXN3 (neurexin 3)
- SMS (spermine synthase)
- DNAH9 (dynein axonemal heavy chain 9)
- KATNAL1 (katanin catalytic subunit A1 like 1)
- INTS7 (integrator complex subunit 7)
- COX18 (cytochrome c oxidase assembly factor COX18)
- FLG2 (filaggrin 2)
- MCUR1 (mitochondrial calcium uniporter regulator 1)
- MACC1 (MET transcriptional regulator MACC1)
- SCAMP4 (secretory carrier membrane protein 4)
- PRORP (protein only RNase P catalytic subunit)
- PRICKLE1 (prickle planar cell polarity protein 1)
- LRTOMT (leucine rich transmembrane and O-methyltransferase domain containing)
- STX2 (syntaxin 2)
- SIAE (sialic acid acetylesterase)
- VHLL (VHL like)
- RLIM (ring finger protein, LIM domain interacting)
- HRH4 (histamine receptor H4)
- PCCB (propionyl-CoA carboxylase subunit beta)

Weak evidence from HITS-CLIP, PMID 23824327 (162):
ACAA2 ADCY2 AGAP9 AGMO AKR7L ALG1 ALG14 AMER3 ANGEL2 ARHGEF5 ARIH2OS BAMBI BMS1 BROX CCS CENPM CEP89 CHDH CISD3 CKAP4 CLEC7A CLK4 CNDP1 COMMD9 CSNK2A1
DCAF7 DENND2C DNPEP EI24 ELK1 ERGIC1 ESF1 ESYT2 F2 FAM241A FITM2 FMN1 FNBP1 FOXK1 GINM1 GK5 GMEB1 GNB4 GRK4 GSTM3 HEYL HS3ST1 IBA57 IFT54 IL2RA
INO80 IRF1 IYD JPH2 KAT7 KCMF1 KCNE4 KRABD2 LIN52 LRAT LRCH3 LRIG2 LRRC3C MAP4K2 MAPK1 MCM8 MEAF6 METTL14 METTL27 MKLN1 MOGAT1 MPHOSPH8 MRI1 MRPL17 MTAP
MTO1 MYCBP NFX1 NKPD1 OLA1 OPTN ORAI2 OXA1L PEX2 PGBD4 PGBD5 PHLDA3 PLEKHM3 PLXDC2 POGLUT3 PROSER2 PTCD3 QPRT RAB10 RAP2B RBL1 RBM23 RBMS2 RDH10 RGS9BP
RNF170 RNF19B RNF222 RPL28 RPS6KA5 RSPH3 SATB2 SBNO1 SCO1 SEC23B SEMA3E SGO1 SIGLEC9 SIK2 SLC16A10 SLC16A5 SLC1A5 SLC24A4 SLC25A33 SLC60A2 SPIB ST3GAL2 STK4 STXBP2 SYNPO2L
TAS2R5 TCEANC2 TDRD1 TECPR1 TEP1 TIAL1 TIGD6 TLCD4 TMEM168 TMEM250 TMEM40 TSHZ2 TSPAN14 UEVLD VEZT VSIG1 WDR12 WDR17 WWC1 XKR4 XPNPEP3 YIPF5 YME1L1 YTHDC1 ZC3H8
ZMAT2 ZNF106 ZNF281 ZNF557 ZNF573 ZNF621 ZNF655 ZNF730 ZNF74 ZNF841 ZSCAN29 ZYG11B

Weak evidence from HITS-CLIP, PMID 24906430 (14):
ABL2 ANG BTN3A2 CRISPLD2 HEBP2 IDS ITGA11 LIMS1 POM121L7P RHBDL2 SNX22 TBC1D24 VAV3 ZFP14

Weak evidence from HITS-CLIP, PMID 27418678 (7):
ZBTB8A, PRKAR2A, TSPAN31, FAM9B, UBE2G2, ZC3H15, ABI2

Weak evidence from HITS-CLIP, PMID 28735896 (1):
- PAOX (polyamine oxidase)

Weak evidence from PAR-CLIP, PMID 20371350 (15):
- CCR4 (C-C motif chemokine receptor 4)
- DMD (dystrophin)
- E2F3 (E2F transcription factor 3)
- HSPA1B (heat shock protein family A (Hsp70) member 1B)
- ISCA1 (iron-sulfur cluster assembly 1)
- OSBPL3 (oxysterol binding protein like 3)
- PARP2 (poly(ADP-ribose) polymerase 2)
- PHGDH (phosphoglycerate dehydrogenase)
- PKNOX1 (PBX/knotted 1 homeobox 1)
- SKI (SKI proto-oncogene)
- SLC25A44 (solute carrier family 25 member 44)
- SLC35E2A (solute carrier family 35 member E2A (pseudogene))
- SMC4 (structural maintenance of chromosomes 4)
- ST3GAL5 (ST3 beta-galactoside alpha-2,3-sialyltransferase 5)
- TRAF6 (TNF receptor associated factor 6)

Weak evidence from PAR-CLIP, PMID 21572407 (19):
- AP1S1 (adaptor related protein complex 1 subunit sigma 1)
- BARHL2 (BarH like homeobox 2)
- BLOC1S4 (biogenesis of lysosomal organelles complex 1 subunit 4)
- DUSP28 (dual specificity phosphatase 28)
- ENTPD5 (ectonucleoside triphosphate diphosphohydrolase 5)
- ERC1 (ELKS/RAB6-interacting/CAST family member 1)
- EVI5L (ecotropic viral integration site 5 like)
- GLRX5 (glutaredoxin 5)
- MOAP1 (modulator of apoptosis 1)
- NCBP3 (nuclear cap binding subunit 3)
- NUP155 (nucleoporin 155)
- OTUD7B (OTU deubiquitinase 7B)
- PPIC (peptidylprolyl isomerase C)
- PPP6C (protein phosphatase 6 catalytic subunit)
- PTGES3L (prostaglandin E synthase 3 like)
- SENP5 (SUMO specific peptidase 5)
- SYAP1 (synapse associated protein 1)
- ZFP36L1 (ZFP36 like 1 zinc finger CCCH-type)
- ZNF805 (zinc finger protein 805)

Weak evidence from PAR-CLIP, PMID 22012620 (16):
- ABCF1 (ATP binding cassette subfamily F member 1)
- C18orf32 (chromosome 18 open reading frame 32)
- COLEC10 (collectin subfamily member 10)
- HSPA4L (heat shock protein family A (Hsp70) member 4 like)
- LEFTY1 (left-right determination factor 1)
- MRPL22 (mitochondrial ribosomal protein L22)
- MTHFD1 (methylenetetrahydrofolate dehydrogenase, cyclohydrolase and formyltetrahydrofolate synthetase 1)
- NAGK (N-acetylglucosamine kinase)
- OPRL1 (opioid related nociceptin receptor 1)
- PARVB (parvin beta)
- PLEKHB2 (pleckstrin homology domain containing B2)
- SFMBT2 (Scm like with four mbt domains 2)
- SLC4A1 (solute carrier family 4 member 1 (Diego blood group))
- TIMM29 (translocase of inner mitochondrial membrane 29)
- TRAF3IP2 (TRAF3 interacting protein 2)
- YIPF4 (Yip1 domain family member 4)

Weak evidence from PAR-CLIP, PMID 22100165 (3):
GMFB RMND5A NINJ1

Weak evidence from PAR-CLIP, PMID 22291592 (1):
- PRMT3 (protein arginine methyltransferase 3)

Weak evidence from PAR-CLIP, PMID 23446348 (38):
- RPP14 (ribonuclease P/MRP subunit p14)
- MXI1 (MAX interactor 1, dimerization protein)
- SHC4 (SHC adaptor protein 4)
- MCAM (melanoma cell adhesion molecule)
- HAVCR1 (hepatitis A virus cellular receptor 1)
- EBNA1BP2 (EBNA1 binding protein 2)
- KCNE3 (potassium voltage-gated channel subfamily E regulatory subunit 3)
- LEAP2 (liver enriched antimicrobial peptide 2)
- ZNF799 (zinc finger protein 799)
- ACOT9 (acyl-CoA thioesterase 9)
- PGPEP1 (pyroglutamyl-peptidase I)
- DFFA (DNA fragmentation factor subunit alpha)
- MRPS16 (mitochondrial ribosomal protein S16)
- BNIP2 (BCL2 interacting protein 2)
- CERT1 (ceramide transporter 1)
- IGF1 (insulin like growth factor 1)
- TMEM167A (transmembrane protein 167A)
- MSANTD4 (Myb/SANT DNA binding domain containing 4 with coiled-coils)
- FBXO27 (F-box protein 27)
- PTBP2 (polypyrimidine tract binding protein 2)
- NPAP1 (nuclear pore associated protein 1)
- FAAH (fatty acid amide hydrolase)
- PYCARD (PYD and CARD domain containing)
- RAB11B (RAB11B, member RAS oncogene family)
- FEM1B (fem-1 homolog B)
- TNPO3 (transportin 3)
- GUCD1 (guanylyl cyclase domain containing 1)
- STMP1 (short transmembrane mitochondrial protein 1)
- OR7D2 (olfactory receptor family 7 subfamily D member 2)
- POLR1D (RNA polymerase I and III subunit D)
- ZNF321P (zinc finger protein 321, pseudogene)
- BMP8A (bone morphogenetic protein 8a)
- TIGAR (TP53 induced glycolysis regulatory phosphatase)
- ZNF250 (zinc finger protein 250)
- NKRF (NFKB repressing factor)
- CCNE2 (cyclin E2)
- IRGQ (immunity related GTPase Q)
- TOMM70 (translocase of outer mitochondrial membrane 70)

Weak evidence from PAR-CLIP, PMID 23592263 (154):
VPS4A, ZNF585B, VGLL4, MBD6, FRMD8, RHD, SSBP2, DUSP19, HERPUD1, TMEM43, FNDC3B, ATP5MJ, PURB, NDRG3, IP6K1, CDC5L, BTBD3, MORN4, MRPS14, ZFAND4, KBTBD12, ZNF500, FADS6, CLCC1, TMPPE,
CDKL1, PHF5A, SIKE1, SEC22C, PIGO, GNL3L, PAPOLA, SVOP, TRIM72, CARD8, C3, TOR1B, DTX3L, KRR1, EEF1A1, DDX19A, MPLKIP, IFNLR1, GXYLT2, TIPIN, BTD, SETD3, EFNB1, TFDP2, GPRASP3,
KIAA1586, LGALS3BP, SHMT1, DCPS, TMEM184C, NARF, CEP97, GM2A, SACK1B, BAZ2B, GDE1, ZNF587, STX7, ACTR1A, TTLL1, CCSER2, LYRM4, SLC7A5, ZNF451, TRUB2, SIGLEC14, ZC3H6, AHR, TPM3, AP1S3,
ZNRF3, FHL2, ZNF843, RESF1, MAT2A, SLFN12L, TPP1, PTPRF, TIMM8A, GNS, CRLF3, ZNF449, UGGT1, F11R, THEM6, ZFX, AVL9, ANKRD40, MARVELD2, CCNY, INTU, RHOA, FKBP5, GTF2F1, NOM1,
ATP5F1A, ICMT, DNAL1, RDH13, TMEM120B, TNFSF14, FRK, MYADM, CDCP1, NECAB3, PLA2G2C, LGSN, DISC1, TAF8, CYP2C19, POFUT2, BMP3, SMG1, CYP51A1, ZDHHC6, BEND4, GUF1, SGPP2, IFNAR1, ZNF490,
TRAF1, SNRPD1, NLRP9, SMARCD1, OSBPL10, GRK2, NT5DC3, OPA3, BCAS4, THRA, CCDC125, PFAS, OTULINL, CYP20A1, ZBTB5, TNFRSF13C, NMNAT1, EXOSC2, CYP2B6, MDM2, MPL, SRSF1, KCNK6, HSPA6, ZBTB8B,
RBBP8, STX16, CXCL16, FAM162A

Weak evidence from PAR-CLIP, PMID 24398324 (4):
- BTG2 (BTG anti-proliferation factor 2)
- TXNIP (thioredoxin interacting protein)
- UTP4 (UTP4 small subunit processome component)
- ZNF485 (zinc finger protein 485)

Weak evidence from PAR-CLIP, PMID 26701625 (100):
ACBD5, ALG9, AMD1, AP3S2, ARPIN, ARPIN-AP3S2, ATP6V0E1, ATP8B2, BBS5, C11orf98, C17orf75, CBS, CCDC127, CD3G, CHST1, CRX, ELFN2, EVI5, FAHD1, FAT3, FBXW8, FOSL2, GCM1, GEN1, GPAT4,
HCAR1, HP1BP3, HSP90AB1, IGF2R, KIAA0513, LILRA2, MALL, MAPK8IP3, MAPKAPK5, MED17, METTL2B, MICB, MMACHC, MRPL44, MSI2, MSX1, MTMR10, MTPAP, MYO18A, NACC1, NANP, NONO, NPLOC4, NPR1, NUGGC,
ODAPH, PAPOLG, PCDHB16, PCNP, PDCL3, PELP1, PGAP4, PHF7, PIGW, PLCD1, PLEKHG5, PRPS1, PRR27, RBM28, SCML2, SLC36A2, SLC5A5, SLC9A7, SLX4, SNAPC3, SPEM1, SRF, SUPT7L, TCTN2, TERF1,
TMEM41B, TNFRSF10A, TRAPPC2, TRIM6, TSPYL1, TTC9C, TYRO3, ULK2, UQCC3, USP22, VPS18, WASF2, WDR5B, YWHAZ, ZBTB3, ZCCHC4, ZNF317, ZNF556, ZNF560, ZNF570, ZNF584, ZNF726, ZNF835, ZSCAN22, ZYG11A

Weak evidence from PAR-CLIP, PMID 27292025 (243):
POLD4, ADSL, SFXN3, PTGR2, KLF2, ZNF35, DCPH1, CEP43, ZFP42, MIMS2, FBXO47, TMEM170A, PLXNA3, RPL18A, MED29, IDE, ATP6V0A2, SPATS2L, POP5, GCNT3, TUBD1, HSP90B1, FZD4, RNF11, SLC25A15,
GGCX, TATDN3, EMC3, MMS22L, BLOC1S5, FUS, MOGAT3, POLR3K, TGS1, GNPTG, ZNF154, CHMP1B, FLCN, TXNDC15, PPIL6, LPP, LPIN3, TNNI1, MPZL3, MCM9, RNF125, DENND6B, BTLA, HOMEZ, OPRK1,
DOCK11, AK3, COQ7, SFXN2, ARL5A, TRPM6, NFAT5, CPM, GALNT6, VWC2, RAB22A, OCIAD2, LYN, SIGLEC6, ITGAX, MAGI3, L2HGDH, PTDSS2, ANKMY1, KIF3A, HEATR5A, MDH2, EFCAB11, TMED4, PTK6,
LPAR2, ZNF280C, ORC6, ZNF347, AQP6, PTCD2, CYP7B1, WFDC8, TMPRSS12, GNPTAB, TXNL4B, BORCS7, MRNIP, IHO1, BRIP1, CHP1, NKAP, LEPROT, VPS53, DNAJC22, NAA30, BKGD, ATP1B4, ARGFX, BCL10,
TTC39C, CYP8B1, WIPF2, USP1, ASPA, TMEM91, KRI1, PDZD8, GARIN1A, EEF2K, NCAPG2, MAST3, ABCF3, LYZ, MRPL57, ESCO2, CDKL2, FCRL2, LAX1, LIPH, FECH, CAND1, ARPP19, TTC22, TACO1,
GDPGP1, STEAP2, SLC10A6, RPL10A, HAUS3, HECW2, MAN1C1, SIRT3, SLC30A10, FOXP4, PPP1R12B, SACK1F, SDHAF1, FBXO48, HACE1, PGCKA1, ATL2, DBT, TMEM169, IMP4, SMIM19, ZNF141, MGAT1, PIK3R2, ULBP3,
CCPG1, SLC12A8, XTBD1, RANBP6, SNTB2, PLAA, RAD51, DNTTIP2, RACGAP1, IREB2, LILRA5, SRSF7, UTP11, CLN8, LHPP, MRPS23, SLC30A7, LIPG, ATF7IP, PUS10, ECE1, FBXW2, COLCA1, CACNG8, RSBN1L,
ZNF619, FAM234B, KDM6B, TGIF1, TANK, ZDHHC24, CA6, PSMD12, HSD17B12, FFAR1, KLHL7, MYOM2, TBCCD1, APOBEC3F, DCP1A, MSMO1, PDK1, GPSM2, GTF3C6, MSRB1, ZNF641, ZNF226, TMEM44, KNL1, CDR1,
ZNF607, LAT2, C6orf132, TRPV1, GJC1, DSN1, TRIM45, GLP2R, DMKN, C1GALT1C1, MRRF, TMEM33, RBSN, SEC14L4, VCAM1, UROS, BPNT1, H2AC11, SLC25A16, ADA2, ALDOA, STAT2, ZNF747, CBFA2T2, RBM4B,
NUDT3, VENTX, HELZ, SSR1, TAT, PPM1K, CAD, STYX, MLXIP, RTL8C, ETV7, SPTLC2, ALOX5AP, SCD5, ABCG8, NUDT19, CRCP, RASA4
